ecdysone 20-monooxygenase
Rhea reaction RHEA:14021

Enzyme classification: EC 1.14.99.22, ecdysone 20-monooxygenase
Equation: ecdysone + AH2 + O2 = 20-hydroxyecdysone + A + H2O
Left side:
- ecdysone: CHEBI:16688; formula C27H44O6, charge 0; SMILES C[C@H]([C@H](O)CCC(C)(C)O)[C@H]1CC[C@@]2(O)C3=CC(=O)[C@@H]4C[C@@H](O)[C@@H](O)C[C@]4(C)[C@H]3CC[C@]12C
- AH2 [hydrogen donor]: CHEBI:17499; formula H2R, charge 0; SMILES [H]*[H]
- O2 [dioxygen]: CHEBI:15379; formula O2, charge 0; SMILES O=O
Right side:
- 20-hydroxyecdysone: CHEBI:16587; formula C27H44O7, charge 0; SMILES CC(C)(O)CC[C@@H](O)[C@](C)(O)[C@H]1CC[C@@]2(O)C3=CC(=O)[C@@H]4C[C@@H](O)[C@@H](O)C[C@]4(C)[C@H]3CC[C@]12C
- A [hydrogen acceptor]: CHEBI:13193; formula R, charge 0; SMILES *
- H2O [water]: CHEBI:15377; formula H2O, charge 0; SMILES O
Reaction SMILES (left to right): [H][C@@]12C[C@@H](O)[C@@H](O)C[C@]1(C)[C@@]1([H])CC[C@@]3(C)[C@@](O)(CC[C@]3([H])[C@H](C)[C@H](O)CCC(C)(C)O)/C1=C/C2=O.[H]*[H].O=O>>[H][C@]1([C@@](C)(O)[C@H](O)CCC(C)(C)O)CC[C@@]2(O)C3=CC(=O)[C@]4([H])C[C@@H](O)[C@@H](O)C[C@]4(C)[C@@]3([H])CC[C@]12C.*.[H]O[H]
Status: approved, chemically balanced.
Gene Ontology function: GO:0004501 ecdysone 20-monooxygenase activity
Cross-references: MetaCyc RXN-18799; KEGG R02374

Enzymes curated in Swiss-Prot (1 proteins, 1 organisms):
- Drosophila melanogaster (Fruit fly): shd, Ecdysone 20-monooxygenase (Q9VUF8; experimental; PMID:14610274)

Literature: PMID:14610274, PMID:5286, PMID:606249, PMID:488526
